IL15: innate immunity interactions
Curated in InnateDB. Organism: Homo sapiens.

APP interacts with IL15 (physical association). protein array, PMID 21832049
Complex of 3 interactors (physical association). protein cross-linking with a bifunctional reagent, kidney cell line, PMID 8026467
IL15 interacts with EGR1 (physical association; IL15 dna). chromatin immunoprecipitation array, prostate cancer cell line, PMID 19032775
IL15 interacts with IL15RA (physical association). biochemical, PMID 10903799; surface plasmon resonance, PMID 16284400
IL2RB interacts with IL15 (physical association). biochemical, leukocyte, PMID 8178155